A compound

## Properties
* Formula: C2H2Cl2O2
* Exact mass: 127.9432
* Mol weight: 128.94

## Reactions
* Dichloroacetyl chloride <=> this compound (R07103)
* Trichloroacetate <=> this compound (R07123)
* TCE epoxide <=> this compound (R09143)

## Pathways
* Chloroalkane and chloroalkene degradation (map00625)
* Metabolism of xenobiotics by cytochrome P450 (map00980)
* Microbial metabolism in diverse environments (map01120)

## Classification
* Lipids > FA  Fatty acyls > FA01 Fatty Acids and Conjugates > FA0109 Halogenated fatty acids

Name of this compound: Dichloroacetate
KEGG compound C11149
Also called: Dichloroacetic acid

## Cross-references
* CAS: 79-43-6
* PubChem: 13331
* ChEBI: 36386
* LIPIDMAPS: LMFA01090070
* PDB-CCD: TF4[PDBj]
* J-GLOBAL: J2.834G
